UMP biosynthesis via salvage pathway in Maridesulfovibrio salexigens (strain ATCC 14822 / DSM 2638 / NCIMB 8403 / VKM B-1763) (Desulfovibrio salexigens)

Class: Pyrimidine metabolism

Sub-pathway: UMP from uracil
Step 1 of 1: Uracil phosphoribosyltransferase, gene upp (Desal_1577), UniProt C6BSG3, EC 2.4.2.9
  UMP + diphosphate = 5-phospho-alpha-D-ribose 1-diphosphate + uracil [RHEA:13017]
  Cofactors: Mg(2+)
  Regulation: Allosterically activated by GTP.
  Function: Catalyzes the conversion of uracil and 5-phospho-alpha-D-ribose 1-diphosphate (PRPP) to UMP and diphosphate.
  Evidence for the pathway: by sequence model
